Long Non-coding RNAs in the Development of Aging-Related Neurodegenerative Diseases
Roles of Long Non-coding RNAs in the Development of Aging-Related Neurodegenerative Diseases. Yu-Qing Ni, et al. Front Mol Neurosci. 2022;15:844193. PMC8964039, F1

Pathological mechanisms of aging-related neurodegenerative diseases. Mitochondrial dysfunction, oxidative stress, and inflammation are essential cellular and molecular events in the pathogenesis of aging-related neurodegenerative diseases. Mitochondrial dysfunction results in Aβ deposition by stimulating mtDNA mutations and ROS production in AD. It can also aggravate the functions and mutations of Parkin, causing PD development. Besides, mHTT impairs mitochondrial ATP production and mitochondrial respiration in HD. SOD1 dysfunction is a cause of sporadic ALS. Secondly, oxidative stress is a key player in aging-related neurodegenerative diseases. Aβ-induced oxidative imbalance and P-tau protein are critical in the neurodegeneration of AD with oxidative stress. Enhanced oxidative stress causes UPS dysfunction and further aggravates the injury of dopaminergic neurons in PD substantia nigra. ROS plays a role in blocking neurotransmitter transmission in HD through stimulating protein misfolding and forming inclusion bodies. Besides, ROS/RNS overproduction is evident in ALS patients. Thirdly, neuroinflammation is implicated in the pathologic processes of aging-related neurodegenerative diseases. The inflammation of AD is mainly regulated by microglia in the innate immune response of the central nervous system. The accumulation and aggregation of α-synuclein in Lewy bodies are involved in the development of PD. The release of inflammatory cytokines induced by mHTT and the activation of NF-kB signaling pathway are the main inflammatory mechanisms of HD. The increased microgliosis and astrocytosis result in decreased MHCI level and ultimately contribute to neurotoxicity in ALS.

Text mining of the figure suggests these Mus musculus genes: Pd, Ad, Sod1
